Pathway figure: PPI network for the DEGs
Paper: Identification of novel therapeutic target genes and pathway in pancreatic cancer by integrative analysis. Bangli Hu, et al. Medicine (Baltimore). 2017 Oct;96(42):e8261. PMC5662383, F2

Caption: PPI network for the DEGs. (A) PPI network for the total DEGs; (B) PI network for the top 30 DEGs. The red nodes represented upregulated of genes, the blue nodes represented downregulated of genes. DEG = differentially expressed gene, PPI = protein–protein interaction.
